Arid3a (MGI:MGI:1328360)
Organism: Mus musculus
Type: Gene Ontology causal activity model

Annotated activities:
- Arid3a has DNA binding [PMID 15456761]
- Arid3a has chromatin binding [PMID 21955986]
- Arid3a has identical protein binding; input Arid3a [PMID 15456761]
- Arid3a acts causally upstream of or within regulation of DNA-templated transcription [PMID 15456761]
- Arid3a acts causally upstream of or within positive regulation of transcription by RNA polymerase II (input Igh-VS107) [PMID 21955986]
- Arid3a has protein binding; input Btk [PMID 15456761]
- Arid3a has protein binding; input Arid3c [PMID 21955986]
- Arid3a has transcription coregulator activity; input Igh-VS107 [PMID 21955986]
- Arid3a has transcription coregulator activity [PMID 15456761]
Other statements:
- Arid3a (located in membrane raft) [GO_REF:0000008]
- Arid3a (located in nucleus) [PMID 15456761]